Organism: Homo sapiens
Source: UniProt family, family

Members (3):
PHKA1, PHKA2, PHKB

Category: Phosphorylase b kinase regulatory chain